Reaction: L-Threonine + Acetyl-CoA <-> Coenzyme A + O-Acetyl-L-threonine (SABIO-RK)
MetaNetX Reaction: MNXR133177

Escherichia coli: serine O-acetyltransferase (EC 2.3.1.30). Source: Serine acetyltransferase of Escherichia coli: substrate specificity and feedback control by cysteine (PMID 12940772).
  L-Threonine + Acetyl-CoA => Coenzyme A + O-Acetyl-L-threonine; rate law Sequential Bi Bi; pH 7.5, 25 °C; concentration(Acetyl-CoA) 0 to 0.0015 M, Km(L-Threonine) 1.9 M, concentration(unknown compound) 1.71e-09 M, kcat 500 s^-1, concentration(L-Threonine) 0.1 to 0.5 M, Km(Acetyl-CoA) 0.00075 M, Kd(L-Threonine) 0.27 M, unknown(Acetyl-CoA) 0.0015 ± 8.7e-10 M s, Kd(Acetyl-CoA) 0.00011 M, unknown 2000 ± 0.00011 s, unknown(L-Threonine) 3.8 ± 1.6e-06 M s, unknown 4e-07 ± 1.7e-13 M^2 s